Alanine Metabolism
Source: PathBank, through Pathway Commons. Organism: Homo sapiens.
Pathway Commons derived these pairs by rule from the database's reactions. Any PMIDs belong to those reactions, and may not test the pair.

Binary relations derived from the pathway's reactions:
AGXT catalyses a step that precedes the step catalysed by AARS1, AARS2 [PMID 6783036]; GPT2 [PMID 6783036, 11863375]; GPT [PMID 1931970, 6783036]; PC.
GPT catalyses a step that precedes the step catalysed by AARS1 [PMID 1931970, 7654687, 9119391, 11863375, 16906134]; AARS2 [PMID 1931970]; AGXT [PMID 1931970, 6783036]; MPC1, PC.
GPT2 catalyses a step that precedes the step catalysed by AARS1, AARS2 [PMID 11863375]; AGXT [PMID 6783036, 11863375]; MPC1; PC [PMID 4826475, 9585002, 10229653, 11863375, 12437512, 18613815 and 4 more].
MPC1 catalyses a step that precedes the step catalysed by AGXT, GPT, GPT2; PC [PMID 4822737, 4826475, 9585002, 9597748, 10229653, 11945601 and 14 more].
ATP is consumed under control of AARS1, AARS2, PC.
glycine is consumed under control of AGXT.
Each of L-glutamic acid, 2-oxoglutaric acid is consumed under control of GPT, GPT2.
glyoxylic acid is consumed under control of AGXT [PMID 1703535, 2363689, 3416563, 12899834, 15802217].
L-alanine is consumed under control of AARS1, AARS2; AGXT [PMID 1703535, 9038835, 9783918]; GPT, GPT2 [PMID 11863375].
hydrogencarbonate is consumed under control of PC [PMID 4826475, 6548474, 9585002, 9597748, 10229653, 12437512 and 4 more].
pyruvic acid is consumed under control of AGXT, GPT, GPT2, PC.
ATP is used to produce ADP, adenosine 5'-monophosphate, diphosphate(4-), oxaloacetic acid, phosphate(3-).
glycine is used to produce L-alanine, glyoxylic acid.
L-glutamic acid is used to produce 2-oxoglutaric acid, L-alanine.
glyoxylic acid is used to produce glycine, pyruvic acid.
L-alanine is used to produce glycine [PMID 1703535, 9038835, 9783918, 15240345]; L-glutamic acid, diphosphate(4-), pyruvic acid; adenosine 5'-monophosphate [PMID 911815, 1874447, 1998498, 2176490, 2785919, 3170595 and 23 more].
hydrogencarbonate is used to produce ADP, oxaloacetic acid, phosphate(3-).
2-oxoglutaric acid is used to produce L-glutamic acid, pyruvic acid.
pyruvic acid is used to produce 2-oxoglutaric acid, ADP, L-alanine, glyoxylic acid, oxaloacetic acid, phosphate(3-).
Each of AARS1, AARS2 controls production of adenosine 5'-monophosphate, diphosphate(4-).
AGXT controls production of glycine [PMID 1703535, 9038835, 9783918]; glyoxylic acid, pyruvic acid; L-alanine [PMID 9783918, 10960483].
Each of GPT, GPT2 controls production of 2-oxoglutaric acid, L-glutamic acid, pyruvic acid; L-alanine [PMID 11863375].
PC controls production of ADP, oxaloacetic acid, phosphate(3-).
ATP reacts with L-alanine, hydrogencarbonate, pyruvic acid.
Each of glycine, L-glutamic acid, hydrogencarbonate reacts with pyruvic acid.
glyoxylic acid reacts with L-alanine.
L-alanine reacts with 2-oxoglutaric acid.
MPC1 controls transport of the chemical pyruvic acid.

Genes (7): AARS1, AARS2, AGXT, GPT, GPT2, MPC1, PC
Small molecules (13): 2-oxoglutaric acid; ADP; ATP; L-alanine; L-glutamic acid; adenosine 5'-monophosphate; diphosphate(4-); glycine; glyoxylic acid; hydrogencarbonate; oxaloacetic acid; phosphate(3-); pyruvic acid